A human disease entry

[Genes]
- (ETM1) DRD3 (dopamine receptor D3)
- (ETM4) FUS (FUS RNA binding protein)
- (ETM5) TENM4 (teneurin transmembrane protein 4)
- (ETM6) NOTCH2NLC (notch 2 N-terminal like C)

[Pathways]
- Dopaminergic synapse (hsa04728)
- Neuroactive ligand signaling (hsa04082)
- Neuroactive ligand-receptor interaction (hsa04080)
- mRNA surveillance pathway (hsa03015)
- Nucleocytoplasmic transport (hsa03013)

[Networks]
- Neuroactive ligand signaling (nt06544)
- Spliceosome (nt06547)

[Drugs]
- Propranolol hydrochloride

Name of this disease: Essential tremor
KEGG disease H01577
Category: Nervous system disease

Essential tremor (ET) is a neurological disorder that is considered to be one of the most common adult-onset movement disorders. ET is typically characterized by rhythmic, involuntary shaking of one or more parts of the body, and occurs exclusively during voluntary movements (action tremor) or in positions against gravity (postural tremor). The phenotypic severity of ET is variable, as evidenced by the existence of both highly disabling and milder forms of the disease. There are three subtypes of ET, namely hereditary, sporadic, and senile, and most studies indicate that ET is a hereditary disorder in more than half of affected individuals (and presumably has autosomal-dominant inheritance). The diagnostic approach includes obtaining a history, physical examination, and laboratory tests. At present, there are no validated serologic, radiologic, or pathological markers.

[Classification]
- Human diseases in ICD-11 classification > 08 Diseases of the nervous system > Movement disorders > 8A04  Disorders associated with tremor
- Pathway-based classification of diseases > Replication, repair and transcription > nt06547  Spliceosome
- Pathway-based classification of diseases > Signal transduction > nt06544  Neuroactive ligand signaling

[Cross-references]
- ICD-11: 8A04.1
- MeSH: D020329
- OMIM: 190300 614782 616736 618866

[References]
- Louis ED. Clinical practice. Essential tremor. N Engl J Med 345:887-91 (2001) doi:10.1056/NEJMcp010928
- Deng H et al. Genetics of essential tremor. Brain 130:1456-64 (2007) doi:10.1093/brain/awm018
- Lucotte G et al. Linkage with the Ser9Gly DRD3 polymorphism in essential tremor families. Clin Genet 69:437-40 (2006) PMID:16650084 [ETM1]
- Merner ND et al. Exome sequencing identifies FUS mutations as a cause of essential tremor. Am J Hum Genet 91:313-9 (2012) PMID:22863194 [ETM4]
- Hor H et al. Missense mutations in TENM4, a regulator of axon guidance and central myelination, cause essential tremor. Hum Mol Genet 24:5677-86 (2015) PMID:26188006 [ETM5]
- Yau WY et al. GGC repeat expansion in NOTCH2NLC is rare in European patients with essential tremor. Brain 143:e57 (2020) PMID:32516806 [ETM6]
